Salmonella enterica serotype O:18 O antigen biosynthesis

Organisms with evidence: Bacillus subtilis subsp. subtilis str. 168, Escherichia coli str. K-12 substr. MG1655, Staphylococcus aureus, Bacillus spizizenii str. W23, Escherichia coli, Escherichia coli O157:H7
Source: MetaCyc
The source copy stores no step order; order and directions below are inferred from shared metabolites.

Identifier: PWY-8206
Synonyms: Salmonella enterica group K O antigen biosynthesis
Pathway class: O-Antigen Biosynthesis
Expected taxonomic range: Bacteria

Reactions in order:
1. UDP-N-acetyl-α-D-glucosamine + di-trans,octa-cis-undecaprenyl phosphate => N-acetyl-α-D-glucosaminyldiphospho-ditrans,octacis-undecaprenol + UMP (EC 2.7.8.33; GLCNACPTRANS-RXN)
   enzyme: UDP-N-acetylglucosamine—undecaprenyl-phosphate N-acetylglucosaminephosphotransferase [Bacillus subtilis], encoded by tagO (BSU35530); inhibited by a tunicamycin; located in plasma membrane (sensu Gram-positive Bacteria)
   enzyme: UDP-N-acetylglucosamine—undecaprenyl-phosphate N-acetylglucosaminephosphotransferase [Escherichia coli], encoded by rfe (b3784); cofactors: Mg2+; activated by CHAPS; inhibited by a tunicamycin; located in inner membrane (sensu Gram-negative Bacteria), cell wall (sensu Gram-negative Bacteria)
   enzyme: UDP-N-acetylglucosamine—undecaprenyl-phosphate N-acetylglucosaminephosphotransferase [Staphylococcus aureus], encoded by tarO (X5EH87); inhibited by a tunicamycin
   enzyme: undecaprenyl-phosphate N-acetylglucosaminyl 1-phosphate transferase [Bacillus subtilis], encoded by tarO (Q3V4K4); inhibited by a tunicamycin
   enzyme: UDP-N-acetylglucosamine—undecaprenyl-phosphate N-acetylglucosaminephosphotransferase, gene not recorded
   enzyme: UDP-N-acetylglucosamine-undecaprenyl-phosphate N-acetylglucosaminephosphotransferase [Escherichia coli], encoded by wecA
2. N-acetyl-α-D-glucosaminyldiphospho-ditrans,octacis-undecaprenol => N-acetyl-α-D-galactosaminyldiphospho-ditrans,octacis-undecaprenol (EC 5.1.3.26; RXN-14572)
   enzyme: N-acetyl-α-D-glucosaminyl-diphospho-ditrans,octacis-undecaprenol 4-epimerase [Escherichia coli], encoded by gnu (Q4KXC7), gnu (Z3206)
3. GDP-α-D-mannose + N-acetyl-α-D-galactosaminyldiphospho-ditrans,octacis-undecaprenol => GDP + beta-D-Man-(1->3)-alpha-D-GalNAc-diphospho-ditrans,octacis-undecaprenol + H+ (EC 2.4.1.-; RXN-21936)
   enzyme: GDP-mannose: GalNAc-undecaprenol beta-(1,3)-mannosyltransferase, gene not recorded
4. GDP-α-D-mannose + beta-D-Man-(1->3)-alpha-D-GalNAc-diphospho-ditrans,octacis-undecaprenol => GDP + alpha-D-Man-(1->2)-beta-D-Man-(1->3)-alpha-D-GalNAc-PP-Und + H+ (EC 2.4.1.-; RXN-21937)
   enzyme: GDP-mannose:alpha-D-Man-(1,2)-beta-D-Man-(1,3)-GalNAc-PP-undecaprenol alpha-(1,2)-mannosyltransferase, gene not recorded
5. GDP-α-D-mannose + alpha-D-Man-(1->2)-beta-D-Man-(1->3)-alpha-D-GalNAc-PP-Und => GDP + alpha-D-Man-(1->2)-alpha-D-Man-(1->2)-beta-D-Man-(1->3)-alpha-D-GalNAc-diphospho-ditrans,octacis-undecaprenol + H+ (EC 2.4.1.-; RXN-21938)
   enzyme: GDP-mannose:beta-D-Man-(1,3)-GalNAc-PP-undecaprenol alpha-(1,2)-mannosyltransferase, gene not recorded
6. alpha-D-Man-(1->2)-alpha-D-Man-(1->2)-beta-D-Man-(1->3)-alpha-D-GalNAc-diphospho-ditrans,octacis-undecaprenol + H+ [out] => alpha-D-Man-(1->2)-alpha-D-Man-(1->2)-beta-D-Man-(1->3)-alpha-D-GalNAc-diphospho-ditrans,octacis-undecaprenol [out] + H+ (TRANS-RXN-439)
   enzyme: Salmonella enterica O:18 antigen repeat unit flippase, gene not recorded
7. 2 alpha-D-Man-(1->2)-alpha-D-Man-(1->2)-beta-D-Man-(1->3)-alpha-D-GalNAc-diphospho-ditrans,octacis-undecaprenol => Salmonella enterica serotype O:18 O antigen + di-trans,octa-cis-undecaprenyl diphosphate + H+ (EC 2.4.99.-; RXN-22053)
   enzyme: Salmonella O:18 antigen polymerase, gene not recorded
   follows step 5

Genes (5): tagO, rfe, tarO, wecA, gnu
